Curated chemical-gene interactions, Comparative Toxicogenomics Database
Organism: Mus musculus

Interactions in context:
- BEST1 protein results in increased transport of the compound (PMID 19828819)
- PAR-1-activating peptide promotes the reaction [BEST1 protein results in increased transport of the compound] (PMID 19828819)
- Brimonidine Tartrate inhibits the reaction [CFTR protein affects the transport of the compound] (PMID 12598592)
- CFTR protein affects the transport of the compound (PMID 12598592, 14679199, 15650130)
- CFTR protein mutant form results in decreased transport of the compound (PMID 15650130)
- Clonidine inhibits the reaction [CFTR protein affects the transport of the compound] (PMID 12598592)
- Glyburide inhibits the reaction [CFTR protein affects the transport of the compound] (PMID 15650130)
- Medetomidine inhibits the reaction [CFTR protein affects the transport of the compound] (PMID 12598592)
- GABRA1 protein affects the reaction [Muscimol results in increased uptake of the compound] (PMID 12490572)
- GABRB2 protein affects the reaction [Muscimol results in increased uptake of the compound] (PMID 12490572)
- ITGB1 protein results in increased transport of the compound (PMID 20164377)
- SLC12A1 protein alternative form affects the transport of [Sodium co-treated with the compound] (PMID 11249848)
- SLC4A1 protein mutant form results in increased transport of the compound (PMID 18480299)
- SLC4A1 protein results in increased transport of the compound (PMID 18480299)
- the compound inhibits the reaction [SLC4A2 protein results in increased uptake of Benzoic Acid] (PMID 9563070)
- SLC4A2 protein results in increased export of the compound (PMID 9563070)
- SLC6A11 protein binds to and results in increased uptake of the compound (PMID 15981712)
- SLC6A11 protein results in increased uptake of the compound (PMID 15981712)
- SLC6A11 protein results in increased uptake of [gamma-Aminobutyric Acid co-treated with Sodium co-treated with the compound] (PMID 15981712)
- 5-nitro-2-(3-phenylpropylamino)benzoic acid inhibits the reaction [TNF protein results in increased transport of the compound] (PMID 10783394)
- Adenosine Triphosphate deficiency inhibits the reaction [TNF protein results in increased transport of the compound] (PMID 10783394)
- chelerythrine inhibits the reaction [TNF protein results in increased transport of the compound] (PMID 10783394)
- Egtazic Acid inhibits the reaction [TNF protein results in increased transport of the compound] (PMID 10783394)
- fenamic acid inhibits the reaction [TNF protein results in increased transport of the compound] (PMID 10783394)
- TNF protein results in increased transport of the compound (PMID 10783394)

Effects on cell and tissue processes:
- [Atrazine affects chloride ion homeostasis] which results in increased abundance of the compound, in Kidney (PMID 33960999)
- [Hydrochloric Acid results in decreased chloride ion homeostasis] which results in increased abundance of the compound, in Blood (PMID 29618784)
- [Hydrochloric Acid results in decreased chloride ion homeostasis] which results in increased abundance of the compound, in Urine (PMID 29618784)
- Lycopene inhibits the reaction [[Atrazine affects chloride ion homeostasis] which results in increased abundance of the compound], in Kidney (PMID 33960999)
- the compound affects the reaction [dehydrofukinone analog results in increased membrane hyperpolarization], in Synaptosomes (PMID 31075342)
- the compound affects the reaction [Diazepam results in increased membrane hyperpolarization], in Synaptosomes (PMID 31075342)
- the compound deficiency inhibits the reaction [dehydrofukinone results in increased membrane hyperpolarization], in Cerebral Cortex, Synaptosomes (PMID 28733205)
- [1-Methyl-3-isobutylxanthine co-treated with Colforsin] inhibits the reaction [[Nicotine results in increased transepithelial transport] which results in increased transport of the compound], in Trachea, Epithelium (PMID 21852683)
- 2-aminoethyl diphenylborinate inhibits the reaction [[Nicotine results in increased transepithelial transport] which results in increased transport of the compound], in Trachea, Epithelium (PMID 21852683)
- 4,4'-Diisothiocyanostilbene-2,2'-Disulfonic Acid inhibits the reaction [[Nicotine results in increased transepithelial transport] which results in increased transport of the compound], in Trachea, Epithelium (PMID 21852683)
- 5-nitro-2-(3-phenylpropylamino)benzoic acid inhibits the reaction [[Nicotine results in increased transepithelial transport] which results in increased transport of the compound], in Trachea, Epithelium (PMID 21852683)
- barium chloride inhibits the reaction [[Nicotine results in increased transepithelial transport] which results in increased transport of the compound], in Trachea, Epithelium (PMID 21852683)
- Bumetanide inhibits the reaction [[Nicotine results in increased transepithelial transport] which results in increased transport of the compound], in Trachea, Epithelium (PMID 21852683)
- Calcimycin inhibits the reaction [[Nicotine results in increased transepithelial transport] which results in increased transport of the compound], in Trachea, Epithelium (PMID 21852683)
- Mecamylamine inhibits the reaction [[Nicotine results in increased transepithelial transport] which results in increased transport of the compound], in Trachea, Epithelium (PMID 21852683)
- methyllycaconitine inhibits the reaction [[Nicotine results in increased transepithelial transport] which results in increased transport of the compound], in Trachea, Epithelium (PMID 21852683)
- [Nicotine results in increased transepithelial transport] which results in increased transport of the compound, in Trachea, Epithelium (PMID 21852683)

Compound: Chlorides (MeSH D002712)
